# LgoR regulon

Organism: Bacteroides cellulosilyticus DSM 14838
Source: RegPrecise 3
Regulator type: Transcription factor
Regulation mode: repressor
Size: 6 genes in 3 operons
Method: comparative genomics reconstruction; positions are relative to the first gene's start codon

Regulated operons:
- lgoR. Site: TACGTAATGGTTTACGTA at -98 (score 6.4). Genes: lgoR (BACCELL_03920): Predicted transcriptional regulator for L-galactose utilization, LacI family.
- lgoD-lgoL-lgoP-lgaD. Site: TACGTAAACCATTACGTA at -101 (score 6.4). Genes: lgoD (BACCELL_03921): L-galactose dehydrogenase (EC 1.1.1.316), NAD-dependent; lgoL (BACCELL_03922): L-galactono-1,5-lactone lactonase; lgoP (BACCELL_03923): Predicted L-galactose permease, FucP family; lgaD (BACCELL_03924): L-galactonate dehydrogenase.
- GH43. Site: TACGTAAAGGTTTACGTA at -148 (score 6.6). Genes: GH43 (BACCELL_03654): Glycosyl hydrolase family 43.

Biological process: L-galactose utilization
Effector: L-galactose
Regulator family: LacI
Regulator locus tag: BACCELL_03920
Regulog: LgoR - Bacteroidaceae
